Diflubenzuron
Lepeophtheirus salmonis, Comparative Toxicogenomics Database, MeSH D004132

Diflubenzuron results in decreased expression of mRNA:
- CHS1 (PMID 31545833)

Effects on cell and tissue processes:
- Diflubenzuron results in decreased molting cycle, chitin-based cuticle, in Animal Shells (PMID 31545833)
